Feruloyl-CoA (cpd00321) in ModelSEED biochemistry

formula C31H40N7O19P3S, charge -4, mass 940.0; SMILES COc1cc(/C=C/C(=O)SCCNC(=O)CCNC(=O)[C@H](O)C(C)(C)COP(=O)([O-])OP(=O)([O-])OC[C@H]2O[C@@H](n3cnc4c(N)ncnc43)[C@H](O)[C@@H]2OP(=O)([O-])[O-])ccc1O; InChIKey GBXZVJQQDAJGSO-NBXNMEGSSA-J

Synonyms: (E)-3-(4-hydroxy-3-methoxyphenyl)prop-2-enoyl-CoA; (E)-4-hydroxy-3-methoxycinnamoyl-CoA; (E)-feruloyl-CoA; (E)-feruloyl-CoA(4-); (E)-feruloyl-coenzyme A(4-); trans-4-hydroxy-3-methoxycinnamoyl-CoA(4-); trans-4-hydroxy-3-methoxycinnamoyl-coenzyme A(4-); trans-Feruloyl-CoA

KEGG C00406; MetaCyc FERULOYL-COA; ChEBI 87305; BiGG ferulcoa

Formed in:
- S-Adenosyl-L-methionine + Caffeoyl-CoA <=> S-Adenosyl-homocysteine + H+ + Feruloyl-CoA (rxn01426, EC 2.1.1.104)
- NADP + CoA + Ferulaldehyde <=> NADPH + H+ + Feruloyl-CoA (rxn01570, EC 1.2.1.44)
- ATP + CoA + Ferulate <=> PPi + AMP + Feruloyl-CoA (rxn01571, EC 6.2.1.12, 6.2.1.34)
- CoA + O-Feruloylquinate => Quinate + Feruloyl-CoA (rxn01572, EC 2.3.1.99)
- ATP + CoA + Ferulate <=> Feruloyl-CoA + Products of ATP breakdown (rxn06959, EC 6.2.1.34)
- 4-Coumaroyl-CoA => Feruloyl-CoA (rxn21570)
- CoA + kaempferol 3-O-(6"-O-feruloyl)-glucoside => Feruloyl-CoA + Kaempferol 3-O-glucoside (rxn41592)
- CoA + 4-O-feruloyl-D-quinate => Quinate + Feruloyl-CoA (rxn48947)
- ATP + CoA + Ferulate <=> ADP + Phosphate + Feruloyl-CoA (rxn49279)
Consumed in:
- Feruloyl-CoA + Tyramine <=> CoA + H+ + N-Feruloyltyramine (rxn01718, EC 2.3.1.110)
- Feruloyl-CoA + Mucic acid <=> CoA + O-Feruloylgalactarate (rxn02646, EC 2.3.1.130)
- H2O + Feruloyl-CoA <=> 4-Hydroxy-3-methoxyphenyl-beta-hydroxypropionyl-CoA (rxn04024, EC 4.2.1.101)
- 3 H+ + 3 Malonyl-CoA + Feruloyl-CoA => 4 CoA + 3 CO2 + Homoeriodictyol (rxn04369)
- Feruloyl-CoA => 5-Hydroxyferuloyl-CoA (rxn04438)
- 3 H+ + 3 Malonyl-CoA + Feruloyl-CoA => 4 CoA + 3 CO2 + Homoeriodictyol chalcone (rxn07779, EC 2.3.1.74)
- H2O + Feruloyl-CoA <=> Acetyl-CoA + Vanillin (rxn12677, EC 4.1.2.41)
- H+ + Malonyl-CoA + Feruloyl-CoA <=> CoA + CO2 + Feruloyl-diketide-CoA (rxn13998, EC 2.3.1.-)
- H2O + Feruloyl-CoA + Feruloyl-diketide-CoA <=> 2 CoA + CO2 + Curcumin (rxn14065, EC 2.3.1.-, 2.3.1.217)
- H2O + Feruloyl-CoA + p-Coumaroyl-diketide-CoA <=> 2 CoA + CO2 + Demethoxycurcumin (rxn14284, EC 2.3.1.-, 2.3.1.217)
- H2O + H+ + Malonyl-CoA + Feruloyl-CoA + Hexanoyl-CoA <=> 3 CoA + 2 CO2 + 1-Dehydro-[6]-gingerdione (rxn15793)
- Feruloyl-CoA + 16-Hydroxypalmitate <=> CoA + 16-Feruloyloxypalmitate (rxn15971, EC 2.3.1.188)
- Agmatine + Feruloyl-CoA <=> CoA + H+ + Feruloylagmatine (rxn16115, EC 2.3.1.64)
- Putrescine + Feruloyl-CoA <=> CoA + H+ + Subaphyllin (rxn16117, EC 2.3.1.-)
- Spermidine + 3 Feruloyl-CoA <=> 3 CoA + 3 H+ + N1,N5,N10-Triferuloyl spermidine (rxn21584, EC 2.3.1.-, 2.3.1.M34)
- O2 + 2-Oxoglutarate + Feruloyl-CoA => CO2 + Succinate + 6'-hydroxyferuloyl-CoA (rxn22795, EC 1.14.11.-)
- Feruloyl-CoA + Serotonin <=> CoA + H+ + ferulic acid serotonin amide (rxn25095)
- Feruloyl-CoA <=> CPD4FS-4 (rxn28848)
- 49 H+ + 29 Malonyl-CoA + 27 Feruloyl-CoA <=> 56 CoA + 21 CO2 + 21 Homoeriodictyol chalcone (rxn31542)
- H2O + Feruloyl-CoA <=> 2 H+ + 6'-hydroxyferuloyl-CoA (rxn33551)
- Feruloyl-CoA + D-Mucic acid <=> CoA + O-Feruloylgalactarate (rxn39415, EC 2.3.1.130)
- Feruloyl-CoA + glucosyl 3-quercetin => CoA + quercetin 3-O-(6"-O-feruloyl)-glucoside (rxn44051)
- NADPH + H+ + Feruloyl-CoA => NADP + 3-(4-hydroxy-3-methoxyphenyl)propanoyl-CoA (rxn45045)
- Feruloyl-CoA + isorhamnetin 3-O-glucoside <=> CoA + isorhamnetin 3-O-(6"-O-feruloyl)-glucoside (rxn48238)
- H+ + Malonyl-CoA + Feruloyl-CoA <=> CoA + CO2 + (E)-feruloylacetyl-CoA (rxn49480)
- H2O + Feruloyl-CoA + (E)-feruloylacetyl-CoA <=> 2 CoA + CO2 + Curcumin (rxn50321)
- H2O + Feruloyl-CoA => CoA + H+ + Ferulate (rxn52234)
- O2 + 2-Oxoglutarate + Feruloyl-CoA => CO2 + Succinate + (E)-6-hydroxyferuloyl-CoA (rxn54361)
- Feruloyl-CoA + myricetin 3-O-[beta-D-glucosyl-(1->2)-alpha-L-rhamnoside] <=> CoA + myricetin 3-O-[(6-O-[(E)-feruloyl]-beta-D-glucosyl)-(1->2)-alpha-L-rhamnoside] (rxn55004)
- H+ + Feruloyl-CoA + (4E)-5-(4-hydroxyphenyl)-3-oxopent-4-enoic acid <=> CoA + CO2 + Demethoxycurcumin (rxn58754)
- H+ + Feruloyl-CoA + feruloyl diketide <=> CoA + CO2 + Curcumin (rxn59082)